Organism: Rattus norvegicus (Rat)

Member: Short/branched chain specific acyl-CoA dehydrogenase, mitochondrial, gene Acadsb, UniProt P70584, EC 1.3.8.1, 1.3.8.5
  a short-chain 2,3-saturated fatty acyl-CoA + oxidized [electron-transfer flavoprotein] + H(+) => a short-chain (2E)-enoyl-CoA + reduced [electron-transfer flavoprotein] [RHEA:47196] PMID:12855692, PMID:6874697, PMID:8660691
  2-methylbutanoyl-CoA + oxidized [electron-transfer flavoprotein] + H(+) => (2E)-2-methylbut-2-enoyl-CoA + reduced [electron-transfer flavoprotein] [RHEA:43780] PMID:6874697, PMID:8660691
  (2S)-2-methylbutanoyl-CoA + oxidized [electron-transfer flavoprotein] + H(+) => (2E)-2-methylbut-2-enoyl-CoA + reduced [electron-transfer flavoprotein] [RHEA:48256] PMID:12855692, PMID:6874697, PMID:8660691
  (2R)-2-methylbutanoyl-CoA + oxidized [electron-transfer flavoprotein] + H(+) => ethylacryloyl-CoA + reduced [electron-transfer flavoprotein] [RHEA:65296] PMID:6874697, PMID:8660691
  2-methylpropanoyl-CoA + oxidized [electron-transfer flavoprotein] + H(+) => 2-methylpropenoyl-CoA + reduced [electron-transfer flavoprotein] [RHEA:44180] PMID:12855692, PMID:6874697, PMID:8660691
  valproyl-CoA + oxidized [electron-transfer flavoprotein] + H(+) => (2E)-2-propylpent-2-enoyl-CoA + reduced [electron-transfer flavoprotein] [RHEA:65344] PMID:8660691
  butanoyl-CoA + oxidized [electron-transfer flavoprotein] + H(+) => (2E)-butenoyl-CoA + reduced [electron-transfer flavoprotein] [RHEA:24004] PMID:6874697, PMID:8660691
  hexanoyl-CoA + oxidized [electron-transfer flavoprotein] + H(+) => (2E)-hexenoyl-CoA + reduced [electron-transfer flavoprotein] [RHEA:43464] PMID:12855692
  Cofactors: FAD
  Regulation: Inhibited by N-ethylmaleimide, hydroxymercuribenzoate, methyl mercury iodide and heavy metals such as Hg2+, Cu2+, and Ag2+.
  Location: Mitochondrion matrix
  Function: Short and branched chain specific acyl-CoA dehydrogenase that catalyzes the proR-proR stereospecific alpha,beta-dehydrogenation of fatty acyl-CoA thioesters using the electron transfer flavoprotein (ETF) as their physiologic electron acceptor, resulting in the formation of trans-2-enoyl-CoA ((2E)-enoyl-CoA) (PubMed:12855692, PubMed:6874697, PubMed:8660691). Among the different mitochondrial acyl-CoA dehydrogenases, acts specifically on short and branched chain acyl-CoA derivatives such as (S)-2-methylbutyryl-CoA as well as short straight chain acyl-CoAs such as butyryl-CoA (butanoyl-CoA) (PubMed:12855692, PubMed:6874697, PubMed:8660691). Plays an important role in the metabolism of L-isoleucine by catalyzing the dehydrogenation of 2-methylbutyryl-CoA, one of the steps of the L-isoleucine catabolic pathway (By similarity). Can also act on valproyl-CoA, a metabolite of valproic acid, an antiepileptic drug (PubMed:8660691).
  Evidence for the pathway: by similarity
Member: 3-hydroxyacyl-CoA dehydrogenase type-2, gene Hsd17b10, UniProt O70351, EC 1.1.1.35, 1.1.1.62, 1.1.1.239, 1.1.1.178, 1.1.1.53, 1.1.1.159
  a (3S)-3-hydroxyacyl-CoA + NAD(+) <=> a 3-oxoacyl-CoA + NADH + H(+) [RHEA:22432]
  (2S,3S)-3-hydroxy-2-methylbutanoyl-CoA + NAD(+) => 2-methyl-3-oxobutanoyl-CoA + NADH + H(+) [RHEA:13281]
  testosterone + NAD(+) => androst-4-ene-3,17-dione + NADH + H(+) [RHEA:14929]
  17beta-hydroxy-5alpha-androstan-3-one + NADH + H(+) => 5alpha-androstane-3alpha,17beta-diol + NAD(+) [RHEA:42004]
  17beta-estradiol + NAD(+) => estrone + NADH + H(+) [RHEA:24612]
  cholate + NAD(+) => 3alpha,12alpha-dihydroxy-7-oxo-5beta-cholanate + NADH + H(+) [RHEA:19409]
  (3S)-3-hydroxybutanoyl-CoA + NAD(+) <=> acetoacetyl-CoA + NADH + H(+) [RHEA:30799]
  (3S)-hydroxyoctanoyl-CoA + NAD(+) <=> 3-oxooctanoyl-CoA + NADH + H(+) [RHEA:31195]
  (3S)-hydroxyhexadecanoyl-CoA + NAD(+) <=> 3-oxohexadecanoyl-CoA + NADH + H(+) [RHEA:31159]
  17beta-hydroxy-5alpha-androstan-3-one + NAD(+) => 5alpha-androstan-3,17-dione + NADH + H(+) [RHEA:41992]
  5alpha-pregnan-20beta-ol-3-one + NAD(+) => 5alpha-pregnane-3,20-dione + NADH + H(+) [RHEA:42008]
  3alpha-hydroxy-5alpha-pregnan-20-one + NAD(+) => 5alpha-pregnane-3,20-dione + NADH + H(+) [RHEA:41980]
  cortisone + NAD(+) => 17alpha-hydroxypregn-4-en-3,11,20-trione-21-al + NADH + H(+) [RHEA:42016]
  11-dehydrocorticosterone + NAD(+) => pregn-4-ene-3,11,20,21-tetraone + NADH + H(+) [RHEA:42020]
  cortisol + NAD(+) => 11beta,17alpha-dihydroxypregn-4-ene-3,20,21-trione + NADH + H(+) [RHEA:42012]
  chenodeoxycholate + NAD(+) => 7-oxolithocholate + NADH + H(+) [RHEA:42036]
  ursodeoxycholate + NAD(+) => 7-oxolithocholate + NADH + H(+) [RHEA:42028]
  3beta,7beta-dihydroxy-5beta-cholan-24-oate + NAD(+) => 3beta-hydroxy-7-oxo-5beta-cholan-24-oate + NADH + H(+) [RHEA:42024]
  Location: Mitochondrion. Mitochondrion matrix, mitochondrion nucleoid
  Evidence for the pathway: by similarity

Pathway: L-isoleucine degradation (amino-acid degradation) in Rattus norvegicus (Rat).
